An Integrated Approach of the Potential Underlying Molecular Mechanistic Paradigms of SARS-CoV-2-Mediated Coagulopathy
An Integrated Approach of the Potential Underlying Molecular Mechanistic Paradigms of SARS-CoV-2-Mediated Coagulopathy. Anmol Goyal, et al. Indian J Clin Biochem. 2021 Apr 15 :1-17. PMC8047580, F1

i. A detailed overview of tissue factor (TF) dependent (extrinsic) and contact activation (intrinsic) coagulation pathway- The coagulation process is an intricate process regulated through a series of clotting factors. In TF dependent (extrinsic) cascade, the endothelial cells release TF which convert factor VII to factor VIIa and subsequently factor VIIa convert factor X into active form of factor Xa. On the other hand, the contact activation (intrinsic) coagulation pathway initiates with the activation of a zymogen factor XII–XIIa via the participation of kinin–kallikrein system in response to endothelial damage. The factor XIIa acts as a catalyst to convert factor XI to factor XIa. Further, factor XIa then goes on to convert factor IX to factor IXa. Finally, factor IXa turns inactive factor X into active factor Xa. Both intrinsic and extrinsic pathway converges at one point which is factor Xa and so known as common pathway. The activated factor Xa cleaves prothrombin into thrombin by the involvement of factor V. Further, thrombin transforms fibrinogen into fibrin by factor XIIIa which in turn form fibrin mesh to stabilize the platelet plug. *Antithrombin (AT) prevents coagulation by inhibiting thrombin and factor XIIIa. *Plasmin also hinders the formation of stabilized fibrin clot by activating the process of fibrinolysis. *The activated protein C (APC) and activated protein S (APS) anticoagulant system also act to prevent coagulation, especially by inactivating factors V and VIII. ii. Proposed schematic diagram showing underlying mechanism of SARS-CoV-2 mediated apoptosis which can modulate coagulation cascade- a SARS-CoV-2 enters via ACE-2 receptor of endothelial cells and might induce apoptotic stimuli by ORF3a SARS-CoV-encoded accessory protein ORF3a. b In endothelial cells, anionic phosphatidylserine (PS) is generally sequestered in the cytoplasmic inner leaflet of the plasma membrane by ‘flippase’ while external apoptotic response stimulates the translocation/exposure of PS from inner to the outer leaflet through lipid transporter via ‘scramblase’. c and d Interestingly, translocation of PS to the outer leaflet will activate TF (extrinsic) dependent coagulation pathway through conversion of inactive factor (FVII) to active form (VIIa) as well as also promote contact activation (intrinsic) coagulation pathway via the activation of various zymogen factors (FXII, FXI, FIX) to its active forms (XIIa, XIa, IXa) which finally converge at common pathway via activation of FX to Xa, prothrombin to thrombin, fibrinogen to fibrin and eventually stabilized fibrin clots and thrombus. The dashed arrow ( ) designates mechanistic pathway undergo through numerous steps and soild arrow ( ) shows common transformations from one active factor to another factor. Green arrow ( ) describes activation whereas red blunt arrow ( ) indicates inhibition. Abbreviations—TF: tissue factor, PAI-1: plasminogen activator inhibitor-1, Upa: urokinase, tPA: tissue plasminogen activator, AT: antithrombin, APC: activated protein C, APS: activated protein S, SARS-CoV-2: severe acute respiratory syndrome coronavirus 2, ACE-2: angiotensin-converting enzyme 2, PS: phosphatidylserine, ORF3a: SARS-CoV-encoded accessory protein ORF3a

Automatic matches of the figure's words to Homo sapiens gene names (unchecked): ACE2, PLG, TF
